photosystem I subunit XII
KEGG ortholog K02700
Symbol: psaM

[Pathways]
Photosynthesis (map00195)
Metabolic pathways (map01100)

[Functional classification]
KEGG Orthology (KO) > Brite Hierarchies > Protein families: metabolism > Photosynthesis proteins
Photosynthesis proteins > Photosystem and electron transport system > Photosystem I (P700 chlorophyll a) [OT] > Other subunits in cyanobacteria

[Genes in model organisms]
Synechocystis sp. PCC 6803: psaM
